RGS5 (Homo sapiens): relations recorded in Comparative Toxicogenomics Database
Pathway Commons computed the links between genes from records about chemicals. Many just mean that two genes share a chemical or a treatment in the cited papers.

RGS5 has its expression controlled by NOG [PMID 27188386].
RGS5 has its state changed by AQP7 [PMID 11972053, 32406909]; AQP9 [PMID 11972053, 19341753, 32406909]; AS3MT [PMID 28537708, 32406909]; CTSL [PMID 23968587, 32406909]; GSTO1 [PMID 16930657, 32406909]; PNP [PMID 12928150, 19248796, 32406909]; SLCO1B1 [PMID 16479312, 32406909].
RGS5 is affected by (+)-catechin [PMID 24763279]; 17beta-estradiol [PMID 17404688, 19484750, 21795739]; 4-hydroxyphenyl retinamide [PMID 16671099, 28973697]; Arsenic [PMID 25304211]; Manganese [PMID 17175027]; O-methyleugenol [PMID 32234424]; Resveratrol [PMID 12569576]; acrylamide [PMID 32763439]; all-trans-retinoic acid [PMID 18230668, 21934132, 23724009, 33167477]; arsenite(3-) [PMID 32406909]; avobenzone [PMID 31016361]; benzo[a]pyrene [PMID 27901495, 30157460, 32234424]; benzo[a]pyrene diol epoxide I [PMID 20382639]; bisphenol A [PMID 31601247]; butanal [PMID 26079696]; clorgyline [PMID 19691856]; cobalt dichloride [PMID 19320972]; deoxynivalenol [PMID 31863870]; dorsomorphin [PMID 27188386]; doxorubicin [PMID 29803840]; ellagic acid [PMID 12002526]; entinostat [PMID 26272509, 27188386]; gold molecular entity [PMID 34973136]; hydrogen peroxide [PMID 21179406]; manganese(II) chloride [PMID 17175027].
RGS5 is affected by mercury dibromide [PMID 26272509, 27188386]; methylarsonous acid [PMID 23487506]; methylmercury chloride [PMID 23179753, 27188386, 28001369]; nickel atom [PMID 24768652, 25583101]; okadaic acid [PMID 22788371]; panobinostat [PMID 26272509, 27188386]; pentanal [PMID 26079696]; permethrin [PMID 37047231]; phenylmercury acetate [PMID 26272509, 27188386]; progesterone [PMID 17404688]; quercetin [PMID 16455785, 21632981]; silicon dioxide [PMID 23806026, 25895662, 34973136]; sunitinib [PMID 31533062]; thapsigargin [PMID 22378314]; trichostatin A [PMID 24935251, 26272509, 27188386]; triphenyl phosphate [PMID 28934090]; tunicamycin [PMID 22378314]; valproic acid [PMID 23179753, 24383497, 24935251, 26272509, 27188386, 29154799]; vorinostat [PMID 26272509, 27188386].
RGS5 is in a complex with G3BP1.